Organism: Homo sapiens

Regulation collected from pathway and interaction resources:
- Signalling regulators without a cited paper, each inhibits [this gene product]: CASP8, IKBKE [KEGG]
- Signalling regulators without a cited paper, each activates [this gene product]: SPATA2L [KEGG]

Intercellular roles and location: intracellular, receptor, transmembrane

Target: SLC25A32
Identifier: Q9H2D1
Protein name: Solute carrier family 25 member 32